A drug

[Properties]
Formula: C20H15F2NO
Exact mass: 323.1122
Mol weight: 323.33

[Efficacy]
Anti-anemic (sickle cell), Potassium intermediate/small conductance calcium-activated channel antagonist

[Targets]
KCNN4

Name of this drug: Senicapoc (USAN)
KEGG drug D06640

[Classification]
Target-based classification of drugs > Ion channels > Voltage-gated ion channels > Potassium channels > KCNN4

[Comment]
Treatment of disorders mediated by a calcium activated intermediate conductance potassium ion channel antagonist

[Cross-references]
CAS: 289656-45-7
PubChem: 47208291
LigandBox: D06640
